Signaling by Prosaposin
Organism: Homo sapiens
Source: CellPhoneDB v5

Ligand -> receptor pairs (+ joins subunits):
1. PSAP -> GPR37 (ligand-receptor)
2. PSAP -> GPR37L1 (ligand-receptor)

Ligand-side genes: PSAP (Prosaposin)
Receptor genes: GPR37 (Prosaposin receptor GPR37); GPR37L1 (G protein-coupled receptor 37-like 1)